ammonia oxidation I (aerobic)

Organisms with evidence: Methylococcus capsulatus str. Bath, Nitrosomonas europaea, Shewanella oneidensis MR-1, Methylococcus capsulatus
Source: MetaCyc

Reactions in order:
1. a reduced unknown electron carrier + ammonia + oxygen => H2O + hydroxylamine + an oxidized unknown electron carrier (EC 1.14.99.39; AMONITRO-RXN)
   enzyme: ammonia monooxygenase, gene not recorded (protein ammonia monooxygenase α subunit + ammonia monooxygenase β subunit); activated by Cu2+ (allosteric); inhibited by allylthiourea, diethyldithiocarbamate
   enzyme: ammonia monooxygenase [Methylococcus capsulatus], encoded by pmoC (P97047) + pmoB (MCA1796) + pmoA (MCA1797)
   enzyme: ammonia monooxygenase [Nitrosomonas europaea], encoded by amoC2 (Q82T63) + amoB2 (NE0943) + amoA2 (NE0944); cofactors: Zn2+, Cu2+, Fe2+; inhibited by nitrapyrin, hydrogen cyanide (competitive), acetylene (competitive), allylthiourea, carbon disulfide, xanthate
2. 4 oxidized c-type cytochrome [out] + H2O + hydroxylamine => 4 reduced c-type cytochrome [out] + 5 H+ + nitrite (EC 1.7.2.6; HAONITRO-RXN)
   enzyme: cytochrome P460 [Nitrosomonas europaea], encoded by cytL (Q50927)
   enzyme: hydroxylamine reductase [Shewanella oneidensis], encoded by otr (Q8E9W8); located in periplasm (sensu Gram-negative Bacteria)
   enzyme: hydroxylamine oxidoreductase [Nitrosomonas europaea], encoded by haoA3 (NE2044); activated by atabrine, p-hydroxymercuribenzoate; inhibited by hydrazine (competitive), allylthiourea, diethyldithiocarbamate, 2,2'-dipyridyl, salicylaldoxime, o-phenanthroline; located in cytosol
   enzyme: cytochrome P460, gene not recorded (protein cytochrome P460 monomer); activated by hydrogen cyanide, phenazine methosulfate, 8-hydroxyquinoline (allosteric)
   enzyme: hydroxylamine oxidoreductase [Methylococcus capsulatus], encoded by cytL (O87646)

Genes (9): pmoC, pmoB, pmoA, amoC2, amoB2, amoA2, cytL, otr, haoA3

Identifier: AMMOXID-PWY
Synonyms: nitrification; ammonium oxidation
Pathway class: Ammonia Oxidation; Chemoautotrophic Energy Metabolism
Part of: ammonia oxidation IV (autotrophic ammonia oxidizers); nitrifier denitrification
Expected taxonomic range: Archaea; Bacteria
